Curated chemical-gene interactions, Comparative Toxicogenomics Database
Organism: Homo sapiens

Effects on cell and tissue processes:
- the compound results in increased cell death, in Stomach, Cell Line, Tumor (PMID 27894855)

Compound: 3,4-di-O-galloylquinic acid (MeSH C069833)
